microRNA: mmu-miR-143-5p
Species: Mus musculus
Database: miRTarBase
Content: experimentally tested microRNA to target interactions; genes are those of the organism named

Repressed targets with strong evidence (3):
- Dnmt3b (DNA methyltransferase 3B): Immunohistochemistry, Microarray, qRT-PCR, Western blot; PMID 27106801
- Fosl1 (fos-like antigen 1): Immunohistochemistry, Microarray, qRT-PCR, Western blot; PMID 27106801
- Apc (APC, WNT signaling pathway regulator): Immunohistochemistry, Microarray, qRT-PCR, Western blot; PMID 27106801
